Proposed mechanism demonstrating the interplay of heme oxygenase 1 (HO-1) and the Wnt canonical pathway in the modulation of adipogenesis in mesenchymal stem cells (MSC)-derived adipocytes
Increased heme-oxygenase 1 expression in mesenchymal stem cell-derived adipocytes decreases differentiation and lipid accumulation via upregulation of the canonical Wnt signaling cascade. Luca Vanella, et al. Stem Cell Res Ther. 2013;4(2):28-28. PMC3706794, Figure 8

Proposed mechanism demonstrating the interplay of heme oxygenase 1 (HO-1) and the Wnt canonical pathway in the modulation of adipogenesis in mesenchymal stem cells (MSC)-derived adipocytes. HO-1 suppresses adipocyte differentiation by increasing expression of key regulators including Wnt10b, p-glycogen synthase kinase (GSK), β-catenin and Sonic hedgehog (shh) and decreasing expression of adipogenic transcription factors CCAAT/enhancer binding protein a (CEBP)α, peroxisome proliferator-activated receptor (PPAR)γ and fatty-acid-binding protein (aP2). These effects led to decrease in lipid accumulation and increase of pre-adipocytes and healthy adipocytes that produce cytoprotective adipokines, such as adiponectin.

Candidate Homo sapiens genes, from OCR of the figure and alias matching: MSC, WNT10B, CTNNB1, CD36, GSK3B
